# PKN2
Organism: Homo sapiens
Modification: phosphorylation
Protein name: Serine/threonine-protein kinase N2

Substrates and sites (the sources may list a subunit or partner of the modifying enzyme):
- AKT1: Ser473 [KEA; PMID 15899889]
- LCK: Tyr394 [PhosphoSite]
- NOS3: Ser1179 [PhosphoSite, REACH; PMID 34499618]